bisphenol A
Oreochromis niloticus, Comparative Toxicogenomics Database, MeSH C006780

Bisphenol A results in increased expression of mRNA:
- ESR1 (PMID 19009365)

Bisphenol A results in decreased expression of mRNA:
- ESR2A (PMID 19009365)

Interactions in context:
- [bisphenol A co-treated with Ethinyl Estradiol co-treated with Genistein] results in increased expression of HSD11B2 mRNA (PMID 21721901)
- [bisphenol A co-treated with Ethinyl Estradiol co-treated with Genistein] results in increased expression of HSD17B1 mRNA (PMID 21721901)
- [bisphenol A co-treated with Ethinyl Estradiol co-treated with Genistein] results in increased expression of HSD17B12 mRNA (PMID 21721901)
